Mir450-2 (MGI:MGI:3619411)
Organism: Mus musculus
Type: Gene Ontology causal activity model

Annotated activities:
- Mir450-2 acts causally upstream of or within cellular response to leukemia inhibitory factor [expression pattern: PMID 20439489]